Reaction: L-proline (MNXM114) [side 1] + L-citrulline (MNXM732471) [side 2] = L-proline (MNXM114) [side 2] + L-citrulline (MNXM732471) [side 1]
Mass and charge balanced. Transport between compartments.
Compounds:
- L-proline (MNXM114; chebi:60039), C5H9NO2, charge 0, SMILES O=C([O-])[C@@H]1CCC[NH2+]1
- L-citrulline (MNXM732471; chebi:57743), C6H13N3O3, charge 0, SMILES NC(=O)NCCC[C@H]([NH3+])C(=O)[O-]

The same reaction in each source database:
- BiGG: L-Citrulline [cytosol] + L-Proline [extracellular] = L-Proline [cytosol] + L-Citrulline [extracellular]

Names: Amino Acid-Polyamine-Organocation (APC)
EC numbers: 2.A.3.8.15
Source identifiers: BiGG r2066
MetaNetX MNXR105975
